Left side:
- 3-hydroxybutane-1,2,3-tricarboxylate: CHEBI:141790; formula C7H7O7, charge -3; SMILES CC(O)(C(=O)[O-])C(CC(=O)[O-])C(=O)[O-]
Right side:
- pyruvate: CHEBI:15361; formula C3H3O3, charge -1; SMILES CC(=O)C(=O)[O-]
- succinate [succinate(2−)]: CHEBI:30031; formula C4H4O4, charge -2; SMILES O=C([O-])CCC(=O)[O-]
Reaction SMILES (left to right): CC(O)(C(=O)[O-])C(CC(=O)[O-])C(=O)[O-]>>CC(=O)C(=O)[O-].O=C([O-])CCC(=O)[O-]
Status: approved, chemically balanced.

Enzymes curated in Swiss-Prot (2 proteins, 2 organisms):
- Bacillus subtilis (strain 168): mmgF, 2-methylisocitrate lyase (P54528; experimental; PMID:28956599)
- Halalkalibacterium halodurans (strain ATCC BAA-125 / DSM 18197 / FERM 7344 / JCM 9153 / C-125) (Bacillus halodurans): mmgF, 2-methylisocitrate lyase (Q9Z9T7; by similarity)

Literature: PMID:28956599

These participants make up RHEA:57504: 3-hydroxybutane-1,2,3-tricarboxylate = pyruvate + succinate
General form of 1 reaction(s):
- (2S,3R)-3-hydroxybutane-1,2,3-tricarboxylate = pyruvate + succinate (RHEA:16809)
